(3E)-4,8-dimethylnona-1,3,7-triene biosynthesis II

Organisms with evidence: Arabidopsis thaliana
Source: PlantCyc 17.0

Reaction steps:
1. (3S)-2,3-epoxy-2,3-dihydrosqualene + H2O => arabidiol (EC 4.2.1.124; RXN-9684)
   enzyme: arabidiol synthase [Arabidopsis thaliana], encoded by AT4G15340; evidence: PMID 11247608, 16774269, 17474751. Note: Arabidiol synthase is a member of the oxidosqualene cyclase (OSC) family of enzymes. Although it was originally named PEN1 based on sequence similarity to pentacyclic triterpene synthases, this enzyme catalyzes the formation of a tricyclic terpene [PMID 16774269, 17474751] when it is over-expressed in yeast or tested in vitro. This enzyme is the first reported example of a triterpene synthase that forms a single product with a water molecule as the source of a hydroxyl group. Arabidiol synthase also produces some minor products in vitro and in yeast, including 14-epithalianol, an epimer of thalianol.
2. arabidiol + dioxygen + a reduced [NADPH-hemoprotein reductase] => 14-apo-arabidiol + an oxidized [NADPH-hemoprotein reductase] + H2O + (3E)-4,8-dimethylnona-1,3,7-triene (EC 1.14.19; RXN-19692)
   no enzyme is linked to this step in the database

Genes (1): AT4G15340

Identifier: PWY-6007
Pathway class: (3E)-4,8-dimethylnona-1,3,7-triene biosynthesis
Linked pathways: (3S)-2,3-epoxy-2,3-dihydrosqualene -> epoxysqualene biosynthesis
References: PMID 16774269, 17474751, 18356490

Summary:
Triterpene compounds are plant secondary metabolites that are often involved in plant defense and may also have beneficial effects when ingested by humans. They arise from numerous different cyclizations of 2,3-oxidosqualene catalyzed by various oxidosqualene cyclases (OSCs) [PMID 16581287, 17446857, 10536024]. Attempts to determine the functional specificity of members of the OSC family of enzymes in Arabidopsis led to the discovery that PEN1 produces arabidiol when expressed in yeast [PMID 17474751, 16774269] or examined in vitro [PMID 17474751]. Arabidiol has not yet been isolated from Arabidopsis or any other plants, but a closely related tricyclic triterpene, thalianol, has been identified in Arabidopsis root extracts [PMID 18356490]. The identification of arabidiol in Arabidopsis should help to confirm the presence of this biosynthetic pathway and further characterization of PEN1 should clarify its biological importance.
